Pathway figure: Downregulation of the neurotrophin-MAPK signaling pathway in DPN
Paper: Gene Expression Profiling Identifies Downregulation of the Neurotrophin-MAPK Signaling Pathway in Female Diabetic Peripheral Neuropathy Patients. Lin Luo, et al. J Diabetes Res. 2017;2017:8103904. PMC5576431, F3
Candidate Homo sapiens genes, from OCR of the figure and alias matching: FRS2, CRK, NGF, GAB1, BAD
